Candidate Homo sapiens genes, from OCR of the figure and alias matching: THRA, THRB

Caption: Proposed biosynthetic pathway for the synthesis of BII-Rafflesfungin
Paper: Genomics-driven discovery of a biosynthetic gene cluster required for the synthesis of BII-Rafflesfungin from the fungus Phoma sp. F3723. Swati Sinha, et al. BMC Genomics. 2019;20:374. PMC6518819, F6
Pathway figure: Proposed biosynthetic pathway for the synthesis of BII-Rafflesfungin
